PHOSPHO-RCSC (cpd29518) in ModelSEED biochemistry

Formed in:
- ATP + RCSC-MONOMER <=> ADP + PHOSPHO-RCSC (rxn28140)
Consumed in:
- PHOSPHO-RCSC <=> MONOMER0-4194 (rxn28767)